One subsystem of iRC1080, a genome-scale metabolic model of Chlamydomonas reinhardtii: 16 reactions and 12 genes.

reaction | equation | compartment | EC | gene rule | PMID
Beta-carotene 15,15'-monooxygenase | Beta-Carotene + O2 → 2 All-trans-Retinal | chloroplast | 1.14.99.36, 1.13.11.63 | CRv4_Au5_s2_g8283_t1 | -
Bathorhodopsin isomerase (spontaneous) | Bathorhodopsin → Lumirhodopsin | eyespot | - | CRv4_Au5_s1_g1022_t1 or CRv4_Au5_s1_g1022_t2 or CRv4_Au5_s14_g5284_t1 or CRv4_Au5_s14_g5285_t1 or CRv4_Au5_s2_g8288_t1 or CRv4_Au5_s2_g8507_t1 or CRv4_Au5_s18_g7949_t1 | -
Lumirhodopsin isomerase (spontaneous) | Lumirhodopsin → Metarhodopsin | eyespot | - | CRv4_Au5_s1_g1022_t1 or CRv4_Au5_s1_g1022_t2 or CRv4_Au5_s14_g5284_t1 or CRv4_Au5_s14_g5285_t1 or CRv4_Au5_s2_g8288_t1 or CRv4_Au5_s2_g8507_t1 or CRv4_Au5_s18_g7949_t1 | -
Metarhodopsin hydrolase (spontaneous) | H2O + Metarhodopsin → 2 H+ + All-trans-Retinal | eyespot | - | CRv4_Au5_s1_g1022_t1 or CRv4_Au5_s1_g1022_t2 or CRv4_Au5_s14_g5284_t1 or CRv4_Au5_s14_g5285_t1 or CRv4_Au5_s2_g8288_t1 or CRv4_Au5_s2_g8507_t1 or CRv4_Au5_s18_g7949_t1 | -
Retinol:NAD oxidoreductase | H+ + NADH + All-trans-Retinal ⇌ NAD+ + All-trans-Retinol | eyespot | 1.1.1.105, 1.1.1.1 | - | -
Acetyl-CoA:retinol O-acyltransferase | Acetyl-CoA + All-trans-Retinol → CoA + All-trans-Retinyl acetate | eyespot | - | CRv4_Au5_s1_g1886_t1 or CRv4_Au5_s12_g4218_t1 or CRv4_Au5_s3_g11242_t1 | -
All-trans-retinyl ester isomerohydrolase (acetate-utilizing) | H2O + All-trans-Retinyl acetate → Acetate + H+ + 11-cis-Retinol | eyespot | - | CRv4_Au5_s2_g8283_t1 | -
11-cis-retinol:NAD oxidoreductase | NAD+ + 11-cis-Retinol ⇌ H+ + NADH + 11-cis-Retinal | eyespot | 1.1.1.315 | - | -
11-cis-retinol: NADP oxidoreductase | NADP+ + 11-cis-Retinol ⇌ H+ + NADPH + 11-cis-Retinal | eyespot | 1.1.1.- | - | -
Rhodopsin retinyltransferase (spontaneous) | 2 H+ + 11-cis-Retinal → H2O + Rhodopsin | eyespot | - | CRv4_Au5_s1_g1022_t1 or CRv4_Au5_s1_g1022_t2 or CRv4_Au5_s14_g5284_t1 or CRv4_Au5_s14_g5285_t1 or CRv4_Au5_s2_g8288_t1 or CRv4_Au5_s2_g8507_t1 or CRv4_Au5_s18_g7949_t1 | -
Rhodopsin photoisomerase (spontaneous, light-requiring) | 1.6 Photon (451 to 526 nm, blue/green) + Rhodopsin → Bathorhodopsin | eyespot | - | CRv4_Au5_s1_g1022_t1 or CRv4_Au5_s1_g1022_t2 or CRv4_Au5_s14_g5284_t1 or CRv4_Au5_s14_g5285_t1 or CRv4_Au5_s2_g8288_t1 or CRv4_Au5_s2_g8507_t1 or CRv4_Au5_s18_g7949_t1 | -
Palmitoyl-CoA:retinol O-acyltransferase (cis-retinol) | Palmitoyl-CoA (n-C16:0CoA) + 11-cis-Retinol → CoA + 11-cis-Retinyl palmitate | eyespot | 2.3.1.76 | CRv4_Au5_s1_g1886_t1 or CRv4_Au5_s12_g4218_t1 or CRv4_Au5_s3_g11242_t1 | -
Retinol saturase | H+ + NADPH + All-trans-Retinol → All-trans-13,14-Dihydroretinol + NADP+ | eyespot | - | CRv4_Au5_s16_g6551_t1 | -
Retinol: NADP oxidoreductase | H+ + NADPH + All-trans-Retinal ⇌ NADP+ + All-trans-Retinol | eyespot | 1.1.1.300, 1.1.1.- | - | -
Palmitoyl-CoA:retinol O-acyltransferase (trans-retinol) | Palmitoyl-CoA (n-C16:0CoA) + All-trans-Retinol → CoA + All-trans-Retinyl palmitate | eyespot | 2.3.1.76 | CRv4_Au5_s1_g1886_t1 or CRv4_Au5_s12_g4218_t1 or CRv4_Au5_s3_g11242_t1 | -
All-trans-retinyl ester isomerohydrolase (palmitate-utilizing) | H2O + All-trans-Retinyl palmitate → H+ + Hexadecanoate (n-C16:0) + 11-cis-Retinol | eyespot | - | CRv4_Au5_s2_g8283_t1 | -

Subsystem: Retinol metabolism